AcPIM5 (cpd37098) in ModelSEED biochemistry

formula C42H65O39PR3, charge -1; SMILES *C(=O)OC[C@H](COP(=O)([O-])O[C@@H]1[C@H](O[C@H]2O[C@H](COC(*)=O)[C@@H](O)[C@H](O)[C@@H]2O)[C@H](O)[C@@H](O)[C@H](O)[C@H]1O[C@H]1O[C@H](CO[C@H]2O[C@H](CO[C@H]3O[C@H](CO)[C@@H](O)[C@H](O)[C@@H]3O[C@H]3O[C@H](CO)[C@@H](O)[C@H](O)[C@@H]3O)[C@@H](O)[C@H](O)[C@@H]2O)[C@@H](O)[C@H](O)[C@@H]1O)OC(*)=O

Synonyms: a 2-O-(6-O-acyl-alpha-D-mannosyl)-6-O-[alpha-D-mannosyl-(1->2)-alpha-D-mannosyl-(1->6)-alpha-D-mannosyl-(1->6)-alpha-D-mannosyl]-1-phosphatidyl-1D-myo-inositol

MetaCyc AcPIM5

Formed in:
- beta-D-Mannosylphosphodecaprenol + AcPIM4 <=> H+ + Decaprenol phosphate + AcPIM5 (rxn48443, EC 2.4.1.M23)
Consumed in:
- beta-D-Mannosylphosphodecaprenol + AcPIM5 <=> H+ + Decaprenol phosphate + AcPIM6 (rxn42475, EC 2.4.1.M21)